A KEGG ortholog group

[Reactions catalysed]
12 Reduced ferredoxin + 12 H+ + Nitrogen + 40 ATP + 40 H2O <=> 12 Oxidized ferredoxin + 3 Hydrogen + 2 Ammonia + 40 ADP + 40 Orthophosphate (R12084)

[Pathways]
Nitrogen metabolism (map00910)
Metabolic pathways (map01100)
Nitrogen cycle (map01310)

[Modules]
Nitrogen fixation, nitrogen => ammonia (M00175)
Nitrogen cycle (M01069)

[Functional classification]
Enzymes > 1. Oxidoreductases > 1.18  Acting on iron-sulfur proteins as donors > 1.18.6  With dinitrogen as acceptor > 1.18.6.2  vanadium-dependent nitrogenase

This ortholog is vanadium-dependent nitrogenase alpha chain.
KEGG ortholog K22896
Symbol: vnfD
EC: 1.18.6.2

[Cross-references]
COG: COG2710

[References]
Joerger RD et al. Nucleotide sequences and mutational analysis of the structural genes for nitrogenase 2 of Azotobacter vinelandii. J Bacteriol 172:3400-8 (1990) PMID:2345152
